Reaction: 9-ribosyl-trans-zeatin 5'-phosphate = Dihydrozeatin riboside monophosphate
Not balanced or not checked.

The same reaction in each source database:
- KEGG: trans-Zeatin riboside monophosphate <=> Dihydrozeatin riboside monophosphate
- ModelSEED: 2 H+ + trans-Zeatin riboside monophosphate = Dihydrozeatin riboside monophosphate

Names: R08065

Source identifiers: KEGG R08065, ModelSEED rxn11695
MetaNetX MNXR111646
